Pathway figure: Mitochondria Related Cell Death Modalities and Disease
Paper: Mitochondria Related Cell Death Modalities and Disease. Chuwen Tian, et al. Front Cell Dev Biol. 2022;10:832356. PMC8935059, F9
Automatic matches of the figure's words to Homo sapiens gene names (unchecked): IKBKG, IKBKB, NFKBIA, NFKB1, RELA, CA9

Caption: After JTC 801 recruits and activates the IKK protein complex, the IKK protein complex phosphorylates and degrades NFKB inhibitor a (NFKBIA). Nuclear factor kappaB subunit 1 (NFKB1) or RELA occurs nuclear translocation, which regulates gene expression and down-regulates CA9 blocking NF- κ B pathway.
